Integrin cell surface interactions (part 1 of 2)

Organism: Homo sapiens
Source: Reactome R-HSA-216083; GO: extracellular matrix organization (GO:0030198)

The extracellular matrix (ECM) is a network of macro-molecules that underlies all epithelia and endothelia and that surrounds all connective tissue cells. This matrix provides the mechanical strength and also influences the behavior and differentiation state of cells in contact with it. The ECM are diverse in composition, but they generally comprise a mixture of fibrillar proteins, polysaccharides synthesized, secreted and organized by neighboring cells. Collagens, fibronectin, and laminins are the principal components involved in cell matrix interactions; other components, such as vitronectin, thrombospondin, and osteopontin, although less abundant, are also important adhesive molecules.
Integrins are the receptors that mediate cell adhesion to ECM. Integrins consists of one alpha and one beta subunit forming a noncovalently bound heterodimer. 18 alpha and 8 beta subunits have been identified in humans that combine to form 24 different receptors.
The integrin dimers can be broadly divided into three families consisting of the beta1, beta2/beta7, and beta3/alphaV integrins. beta1 associates with 12 alpha-subunits and can be further divided into RGD-, collagen-, or laminin binding and the related alpha4/alpha9 integrins that recognise both matrix and vascular ligands. beta2/beta7 integrins are restricted to leukocytes and mediate cell-cell rather than cell-matrix interactions, although some recognize fibrinogen. The beta3/alphaV family members are all RGD receptors and comprise aIIbb3, an important receptor on platelets, and the remaining b-subunits, which all associate with alphaV. It is the collagen receptors and leukocyte-specific integrins that contain alpha A-domains.
Evidence (PubMed): 10215583, 8866399, 12231361, 19273203, 15147720

Part of: Extracellular matrix organization

Steps (the source gives no order; links and order are inferred where one step's product is used by another), 55 in all:

1. ITGA4:ITGB1 binds natalizumab
Inputs: AN100226 (6591) [extracellular region] + VLA-4 [plasma membrane]
Outputs: ITGA4:ITGB1:natalizumab [plasma membrane]
Integrins are the receptors that mediate cell adhesion to the extracellular matrix (ECM). They are involved in cell adhesion and recognition in a variety of processes including embryogenesis, hemostasis, tissue repair, immune response and metastatic diffusion of tumor cells. Integrin alpha-4 (ITGA4) is a receptor for fibronectin. ITGA4 functions as a heterodimer of an alpha subunit and the beta subunit of either the beta-1 chain or the beta-7 chain (ITGA4:ITGB1 shown here).
Natalizumab (Tysabri) is a humanised monoclonal antibody against the cell adhesion molecule α4-integrin. It is a medication used to treat multiple sclerosis and Crohn's disease (No authors 2004). It binds to the α4-subunit of α4b1 and α4b7 integrins expressed on the surface of all leukocytes except neutrophils, and inhibits the α4-mediated adhesion of leukocytes to their counter-receptors. This is thought to reduce the ability of inflammatory immune cells to attach to and pass through the cell layers lining the intestines and blood–brain barrier (Rice et al. 2005).
Where:
  VLA-4 = complex of ITGB1, ITGA4
  ITGA4:ITGB1:natalizumab = complex of AN100226 (6591), VLA-4
Evidence (PubMed): 15851719, 15293871
Next: step 2, step 3

2. VCAM1 binds Integrin alpha4beta1
Inputs: VLA-4 + VCAM1
Outputs: integrin alpha4beta1:VCAM1
Location: plasma membrane
Inhibited by: ITGA4:ITGB1:natalizumab
Integrins play a central role in mediating lymphocyte adhesion to a number of surfaces. Integrin alphaLbeta2 (LFA-1) interacts with Intercellular adhesion molecule (ICAM)1-5, which are typically expressed on other immune system cells. ICAM4 and 5 are known to be expressed on telencepahlic neurons.
VCAM-1 regulates lymphocyte adhesion to activated endothelial cells via Very Late Antigen-4 (VLA-4). To function in a circulating mode, leukocytes express LFA-1 and VLA-4 in a low ligand binding capacity. When leukocytes reach sites of imflammation, these integrins are switched to a higher binding state to guide the complex process of transmigration, tethering, rolling, arrest, adhesion and shape change. Signal cascades between LFA-1 and VLA-4 may cross-talk affecting binding affinities in a reciprocal fashion.
Where:
  integrin alpha4beta1:VCAM1 = complex of VLA-4, VCAM1
Evidence (PubMed): 7531291, 11857637

3. Integrin alpha4beta1 binds JAM2:JAM3
Inputs: JAM2:JAM3 + VLA-4
Outputs: integrin alpha4beta1:JAM2:JAM3
Location: plasma membrane
Inhibited by: ITGA4:ITGB1:natalizumab
Several key IgSF cell adhesion molecules engage integrin and in so doing impact on the multi-step paradigm of leukocyte emigration. The interaction between JAM2 (JAM-B) and Integrin alpha4beta1 (VLA-4) requires prior binding of JAM2 to JAM3 (JAM-C).
Where:
  JAM2:JAM3 = complex of JAM3, JAM2
  integrin alpha4beta1:JAM2:JAM3 = complex of JAM2:JAM3, VLA-4
Evidence (PubMed): 12070135, 17525755
Follows, from another pathway: JAM2 binds JAM3 (in Cell surface interactions at the vascular wall)

4. Adhesion of integrin αIIbβ3 to fibrin network
Inputs: fibrin multimer [extracellular region] + αIIbβ3 [plasma membrane]
Outputs: αIIbβ3:fibrin multimer [plasma membrane]
This Reactome event shows binding of the platelet glycoprotein IIb/IIIa complex (integrin αIIbβ3, GPIIb/IIIa, ITGA2B:ITGB3) to the fibrin multimer.
Inside-out signaling during platelet activation induces conformational changes in the integrin αIIbβ3 (ITGA2B:ITGB3), facilitating its transition from a low-affinity to a high-affinity state. This transition is essential for the effective binding of αIIbβ3 to ligands such as fibrinogen and fibrin (Dai A et al., 2015; reviewed in Janus-Bell E & Mangin PH 2023). Integrin αIIbβ3 interacts with ligands-containing Arg-Gly-Asp (RGD) or Ala--Gly-Asp (AGD) motifs in the presence of divalent metal ions (Springer TA et al., 2008; Coller BS 2015; Litvinov RI et al., 2016; Kononova O et al., 2017). The activation of αIIbβ3 not only promotes platelet aggregation but also influences the stability and architecture of the forming clot (Zhang Y et al., 2018; reviewed by Janus-Bell E & Mangin PH 2023). Upon clot formation, thrombin cleaves fibrinogen molecules, producing fibrin monomers, which then polymerize and form protofibrils. Fibrin in its polymeric form exhibits stronger and more stable interactions with αIIbβ3 than fibrinogen or fibrin monomers, with the stability order being fibrin polymer > fibrin monomer > fibrinogen (Litvinov RI et al., 2016; Höök P et al., 2017). Fibrinogen, a soluble plasma protein, binds to αIIbβ3 on the surface of activated platelets, contributing to platelet aggregation, while the stronger interaction of fibrin with αIIbβ3 stabilizes the thrombus (Savage B et al., 1992; Zafar H et al., 2017; Litvinov RI et al., 2016; Höök P et al., 2017). The interaction between fibrin and αIIbβ3 occurs through multiple binding sites within the β-propeller domain of αIIbβ3, distinct from those used by fibrinogen (Podolnikova NP et al., 2014). In addition, fibrin (and fibrinogen) and activated αIIbβ3 (ITGA2B:ITGB3) promote association of phosphatidylserine (PS)-bearing activated platelets with factor XIII (FXIII), a transglutaminase, which stabilizes the clot by cross-linking fibrin fibers (Mattheij NJA 2016; Kotova YN et al., 2019).
Where:
  fibrin multimer = complex of 3 fibrin monomer
  fibrin monomer = complex of 2 FGA, 2 FGB, 2 FGG
  αIIbβ3 = complex of ITGA2B(32-1039), ITGB3
  αIIbβ3:fibrin multimer = complex of fibrin multimer, ITGA2B(32-1039), ITGB3
Evidence (PubMed): 26867579, 18710925, 26149019, 29296957, 30934104, 26721892, 24338009, 28277676, 10605720, 36700400, 26391523, 29021578, 1597464, 29269394
Follows, from another pathway: n fibrin monomers -> fibrin multimer (in Fibrin formation)
Leads on, in another pathway, to: αIIbβ3:fibrin multimer ->αIIbβ3:fibrin multimer, crosslinked + NH4+ (in Fibrin formation)

5. LUM (lumican) binds integrin alpha2beta1
Inputs: ITGA2:ITGB1 [plasma membrane] + LUM [extracellular region]
Outputs: LUM:Integrin alpha2beta1 [plasma membrane]
Lumican (LUM) is the major leucine-rich keratan sulfate proteoglycan of the corneal stroma, also found in the extracellular matrices of skin, muscle and cartilage. Lum null mice have corneal opacity as well as skin and tendon fragility associated with disorganized and loosely packed collagen fibers (Jepsen et al. 2002, Chakravarti et al. 2003). LUM binds integrin alpha2beta1 (Zeltz et al. 2010), downregulating MMP-14 expression (Niewiarowska et al. 2011).
Where:
  ITGA2:ITGB1 = complex of ITGB1, ITGA2
  LUM:Integrin alpha2beta1 = complex of ITGA2:ITGB1, LUM
Evidence (PubMed): 20705068, 12766039, 21752432, 12089156

6. Canstatin binds integrins alphaVbeta3, alphaVbeta5
Inputs: Canstatin [extracellular region] + Integrins alphaVbeta3, alphaVbeta5 [plasma membrane]
Outputs: Canstatin:Integrins alphaVbeta3, alphaVbeta5 [plasma membrane]
Canstatin is the non-collagenous C-terminal domain of alpha-2(IV) collagen. It is an inhibitor of endothelial and tumor cells via mitochondrial damage initiated through an interaction with integrins alphaVbeta3 and alphaVbeta5 (Magnon et al. 2005).
Where:
  Canstatin = any of 3x4Hyp-3Hyp-GalHyl-COL4A2(1486-1712), 3x4Hyp-3Hyp-5Hyl-COL4A2(1486-1712), 3x4Hyp-3Hyp-GlcGalHyl-COL4A2(1486-1712), 3x4Hyp-3Hyp-COL4A2(1486-1712), 3x4Hyp-GalHyl-COL4A2(1486-1712), 3x4Hyp-5Hyl-COL4A2(1486-1712), 3x4Hyp-GlcGalHyl-COL4A2(1486-1712), 3x4Hyp-COL4A2(1486-1712), GalHyl-COL4A2(1486-1712), 5Hyl-COL4A2(1486-1712), GlcGalHyl-COL4A2(1486-1712), COL4A2(1486-1712)
  3x4Hyp-3Hyp-GalHyl-COL4A2(1486-1712): with 3 x (2S,4R)-4-hydroxyproline, (2S,3S)-3-hydroxyproline, O5-galactosyl-L-hydroxylysine
  3x4Hyp-3Hyp-5Hyl-COL4A2(1486-1712): with 3 x (2S,4R)-4-hydroxyproline, (2S,3S)-3-hydroxyproline, (2S,5R)-5-hydroxylysine
  3x4Hyp-3Hyp-GlcGalHyl-COL4A2(1486-1712): with 3 x (2S,4R)-4-hydroxyproline, (2S,3S)-3-hydroxyproline, O5-glucosylgalactosyl-L-hydroxylysine
  3x4Hyp-3Hyp-COL4A2(1486-1712): with 3 x (2S,4R)-4-hydroxyproline, (2S,3S)-3-hydroxyproline
  3x4Hyp-GalHyl-COL4A2(1486-1712): with 3 x (2S,4R)-4-hydroxyproline, O5-galactosyl-L-hydroxylysine
  3x4Hyp-5Hyl-COL4A2(1486-1712): with 3 x (2S,4R)-4-hydroxyproline, (2S,5R)-5-hydroxylysine
  3x4Hyp-GlcGalHyl-COL4A2(1486-1712): with 3 x (2S,4R)-4-hydroxyproline, O5-glucosylgalactosyl-L-hydroxylysine
  3x4Hyp-COL4A2(1486-1712): with 3 x (2S,4R)-4-hydroxyproline
  GalHyl-COL4A2(1486-1712): with O5-galactosyl-L-hydroxylysine
  5Hyl-COL4A2(1486-1712): with (2S,5R)-5-hydroxylysine
  GlcGalHyl-COL4A2(1486-1712): with O5-glucosylgalactosyl-L-hydroxylysine
  Integrins alphaVbeta3, alphaVbeta5 = any of Integrin alphaVbeta3, Integrin alphaVbeta5
  Integrin alphaVbeta3 = complex of ITGB3, ITGAV(31-1048)
  Integrin alphaVbeta5 = complex of ITGAV(31-1048), ITGB5
  Canstatin:Integrins alphaVbeta3, alphaVbeta5 = complex of Canstatin, Integrins alphaVbeta3, alphaVbeta5
Evidence (PubMed): 15899827

7. Interaction of integrin alpha8beta1 with Tenascin-C
Inputs: Integrin alpha8beta1 [plasma membrane] + Tenascin-C hexamer [extracellular region]
Outputs: Integrin alpha8beta1:Tenascin-C hexamer [plasma membrane]
Tenascin-C (TN-C) and its isoforms are multidomain extracellular matrix (ECM) proteins that are believed to be involved in the regulation of stromal-epithelial interactions. Some of the interactions between TN-C and cells are mediated by integrins. Alpha8beta1 integrin interacts with the third FN type III repeats which contains an RGD sequence in tenascin-c.
Where:
  Integrin alpha8beta1 = complex of ITGB1, ITGA8(39-1063)
  Tenascin-C hexamer = complex of 6 TNC
  Integrin alpha8beta1:Tenascin-C hexamer = complex of Integrin alpha8beta1, Tenascin-C hexamer
Evidence (PubMed): 7541634, 7559467

8. Interaction of integrin alphaDbeta2 with fibrin
Inputs: Mg2+ [extracellular region] + fibrin multimer [extracellular region] + Integrin alphaDbeta2 [plasma membrane]
Outputs: Integrin alphaDbeta2:fibrin multimer:Mg++ [plasma membrane]
Integrin alphaDbeta2 is a member of the beta2 family. It is expressed poorly on peripheral blood leukocytes but strongly on macrophages. alphaDbeta2 has the ability to interact with multiple ligands, including many ECM proteins. The interaction of beta2 integrins with ligands is mediated by their I-domains of the alpha subunits. The alphaD I-domain mediates the interaction with the ECM protein fibrinogen.
Where:
  Integrin alphaDbeta2 = complex of ITGAD, ITGB2
  Integrin alphaDbeta2:fibrin multimer:Mg++ = complex of Mg2+, fibrin multimer, Integrin alphaDbeta2
Evidence (PubMed): 16239428, 10438935

9. Collagen type IX binds integrin alpha11beta1
Inputs: Integrin alpha11beta1 [plasma membrane] + Collagen type IX [extracellular region]
Outputs: Collagen type X:Integrin alpha11beta1 [plasma membrane]
Collagen IX, expressed in cartilage and eye, is a high-avidity ligand for all four collagen receptor integrins including alpha11beta1.
Where:
  Integrin alpha11beta1 = complex of ITGB1, ITGA11
  Collagen type IX = complex of Collagen alpha-2(IX) chains, Collagen alpha-3(IX) chains, Collagen alpha-1(IX) chains
  Collagen alpha-2(IX) chains = any of 3x4Hyp-3Hyp-GalHyl-COL9A2, 3x4Hyp-3Hyp-5Hyl-COL9A2, 3x4Hyp-3Hyp-GlcGalHyl-COL9A2, 3x4Hyp-3Hyp-COL9A2, 3x4Hyp-GalHyl-COL9A2, 3x4Hyp-5Hyl-COL9A2, 3x4Hyp-GlcGalHyl-COL9A2, 3x4Hyp-COL9A2, GalHyl-COL9A2, 5Hyl-COL9A2, COL9A2, GlcGalHyl-COL9A2
  3x4Hyp-3Hyp-GalHyl-COL9A2: with 3 x (2S,4R)-4-hydroxyproline, (2S,3S)-3-hydroxyproline, O5-galactosyl-L-hydroxylysine
  3x4Hyp-3Hyp-5Hyl-COL9A2: with 3 x (2S,4R)-4-hydroxyproline, (2S,3S)-3-hydroxyproline, (2S,5R)-5-hydroxylysine
  3x4Hyp-3Hyp-GlcGalHyl-COL9A2: with 3 x (2S,4R)-4-hydroxyproline, (2S,3S)-3-hydroxyproline, O5-glucosylgalactosyl-L-hydroxylysine
  3x4Hyp-3Hyp-COL9A2: with 3 x (2S,4R)-4-hydroxyproline, (2S,3S)-3-hydroxyproline
  3x4Hyp-GalHyl-COL9A2: with 3 x (2S,4R)-4-hydroxyproline, O5-galactosyl-L-hydroxylysine
  3x4Hyp-5Hyl-COL9A2: with 3 x (2S,4R)-4-hydroxyproline, (2S,5R)-5-hydroxylysine
  3x4Hyp-GlcGalHyl-COL9A2: with 3 x (2S,4R)-4-hydroxyproline, O5-glucosylgalactosyl-L-hydroxylysine
  3x4Hyp-COL9A2: with 3 x (2S,4R)-4-hydroxyproline
  GalHyl-COL9A2: with O5-galactosyl-L-hydroxylysine
  5Hyl-COL9A2: with (2S,5R)-5-hydroxylysine
  GlcGalHyl-COL9A2: with O5-glucosylgalactosyl-L-hydroxylysine
  Collagen alpha-3(IX) chains = any of 3x4Hyp-3Hyp-GalHyl-COL9A3, 3x4Hyp-3Hyp-5Hyl-COL9A3, 3x4Hyp-3Hyp-GlcGalHyl-COL9A3, 3Hyp-4Hyp-COL9A3, 3x4Hyp-GalHyl-COL9A3, 3x4Hyp-5Hyl-COL9A3, 3x4Hyp-GlcGalHyl-COL9A3, 3x4Hyp-COL9A3, GalHyl-COL9A3, 5Hyl-COL9A3, COL9A3, GlcGalHyl-COL9A3
  3x4Hyp-3Hyp-GalHyl-COL9A3: with (2S,3S)-3-hydroxyproline, 3 x (2S,4R)-4-hydroxyproline, O5-galactosyl-L-hydroxylysine
  3x4Hyp-3Hyp-5Hyl-COL9A3: with (2S,3S)-3-hydroxyproline, 3 x (2S,4R)-4-hydroxyproline, (2S,5R)-5-hydroxylysine
  3x4Hyp-3Hyp-GlcGalHyl-COL9A3: with (2S,3S)-3-hydroxyproline, 3 x (2S,4R)-4-hydroxyproline, O5-glucosylgalactosyl-L-hydroxylysine
  3Hyp-4Hyp-COL9A3: with (2S,4R)-4-hydroxyproline, (2S,3S)-3-hydroxyproline
  3x4Hyp-GalHyl-COL9A3: with 3 x (2S,4R)-4-hydroxyproline, O5-galactosyl-L-hydroxylysine
  3x4Hyp-5Hyl-COL9A3: with 3 x (2S,4R)-4-hydroxyproline, (2S,5R)-5-hydroxylysine
  3x4Hyp-GlcGalHyl-COL9A3: with 3 x (2S,4R)-4-hydroxyproline, O5-glucosylgalactosyl-L-hydroxylysine
  3x4Hyp-COL9A3: with 3 x (2S,4R)-4-hydroxyproline
  GalHyl-COL9A3: with O5-galactosyl-L-hydroxylysine
  5Hyl-COL9A3: with (2S,5R)-5-hydroxylysine
  GlcGalHyl-COL9A3: with O5-glucosylgalactosyl-L-hydroxylysine
  Collagen alpha-1(IX) chains = any of 3x4Hyp-3Hyp-GalHyl-COL9A1, 3x4Hyp-3Hyp-5Hyl-COL9A1, 3x4Hyp-3Hyp-GlcGalHyl-COL9A1, 3x4Hyp-3Hyp-COL9A1, 3x4Hyp-GalHyl-COL9A1, 3x4Hyp-5Hyl-COL9A1, 3x4Hyp-GlcGalHyl-COL9A1, 3x4Hyp-COL9A1, GalHyl-COL9A1, 5Hyl-COL9A1, COL9A1, GlcGalHyl-COL9A1
  3x4Hyp-3Hyp-GalHyl-COL9A1: with 3 x (2S,4R)-4-hydroxyproline, (2S,3S)-3-hydroxyproline, O5-galactosyl-L-hydroxylysine
  3x4Hyp-3Hyp-5Hyl-COL9A1: with 3 x (2S,4R)-4-hydroxyproline, (2S,3S)-3-hydroxyproline, (2S,5R)-5-hydroxylysine
  3x4Hyp-3Hyp-GlcGalHyl-COL9A1: with 3 x (2S,4R)-4-hydroxyproline, (2S,3S)-3-hydroxyproline, O5-glucosylgalactosyl-L-hydroxylysine
  3x4Hyp-3Hyp-COL9A1: with 3 x (2S,4R)-4-hydroxyproline, (2S,3S)-3-hydroxyproline
  3x4Hyp-GalHyl-COL9A1: with 3 x (2S,4R)-4-hydroxyproline, O5-galactosyl-L-hydroxylysine
  3x4Hyp-5Hyl-COL9A1: with 3 x (2S,4R)-4-hydroxyproline, (2S,5R)-5-hydroxylysine
  3x4Hyp-GlcGalHyl-COL9A1: with 3 x (2S,4R)-4-hydroxyproline, O5-glucosylgalactosyl-L-hydroxylysine
  3x4Hyp-COL9A1: with 3 x (2S,4R)-4-hydroxyproline
  GalHyl-COL9A1: with O5-galactosyl-L-hydroxylysine
  5Hyl-COL9A1: with (2S,5R)-5-hydroxylysine
  GlcGalHyl-COL9A1: with O5-glucosylgalactosyl-L-hydroxylysine
  Collagen type X:Integrin alpha11beta1 = complex of Integrin alpha11beta1, Collagen type IX
Evidence (PubMed): 15383545

10. Interaction of integrin alpha9beta1 with Tenascin-C
Inputs: Integrin alpha9beta1 [plasma membrane] + Tenascin-C hexamer [extracellular region]
Outputs: Integrin alpha9beta1:Tenascin-C hexamer [plasma membrane]
The integrin alpha 9 subunit forms a single heterodimer, alpha9beta1 that mediates cell adhesion to a site within the third fibronectin type III repeat of tenascin-C.
Where:
  Integrin alpha9beta1 = complex of ITGA9, ITGB1
  Integrin alpha9beta1:Tenascin-C hexamer = complex of Integrin alpha9beta1, Tenascin-C hexamer
Evidence (PubMed): 9565552

11. Interaction of integrin alphaIIb beta 3 with THBS1 (Thrombospondin-1)
Inputs: THBS1 [extracellular region] + αIIbβ3 [plasma membrane]
Outputs: Integrin alphaIIbbeta3:THBS1 [plasma membrane]
Thrombospondin-1 (TSP-1) secreted from platelet alpha granules on thrombin activation associates with actin cytoskeleton. This association of TSP-1 with actin cytoskeleton is mediated by the membrane receptor alphaIIbbeta3.
Where:
  Integrin alphaIIbbeta3:THBS1 = complex of THBS1, αIIbβ3
Evidence (PubMed): 2010551

12. Basigin binds to integrins
Inputs: BSG + Integrin alpha3beta1, alpha6beta1
Outputs: BSG:Integrin alpha3beta1, alpha6beta1
Location: plasma membrane
Basigin is a widely distributed cell-surface protein with two immunoglobulin domains and has shown to associate with both the integrins alpha3beta1 and alpha6beta1.
Where:
  Integrin alpha3beta1, alpha6beta1 = any of Integrin alpha3beta1, Integrin alpha6beta1
  Integrin alpha3beta1 = complex of ITGB1, ITGA3(33-1051)
  Integrin alpha6beta1 = complex of ITGA6(24-1130), ITGB1
  BSG:Integrin alpha3beta1, alpha6beta1 = complex of BSG, Integrin alpha3beta1, alpha6beta1
Evidence (PubMed): 9360995

13. VTN (vitronectin) binds Integrin alphaVbeta3, alphaVbeta5, alphaVbeta8
Inputs: Integrin alphaVbeta3, 5, 8 [plasma membrane] + VTN [extracellular region]
Outputs: VTN:Integrin alphaVbeta3, 5, 8 [plasma membrane]
Integrin alphaVbeta3 is highly expressed on osteoclasts, bone resorbing cells and is upregulated during vascular damage, angiogenesis and certain type of malignancies. It binds to vitronectin by recognizing the conserved RGD sequence within the N-terminal region. Integrin alphaVbeta3 plays an important role in signal transduction and regulation of osteoclast function. The integrin alphaVbeta5 receptor also interacts with vitronectin, promoting cell spreading. Integrin alphaVbeta8 can bind vitronectin as well as fibrin.
Where:
  Integrin alphaVbeta3, 5, 8 = any of Integrin alphaVbeta3, Integrin alphaVbeta5, Integrin alphaVbeta8
  Integrin alphaVbeta8 = complex of ITGB8, ITGAV(31-1048)
  VTN:Integrin alphaVbeta3, 5, 8 = complex of Integrin alphaVbeta3, 5, 8, VTN
Evidence (PubMed): 7525578, 9251239, 17968485, 7685013, 9443892, 7559467

14. Collagen type II binds integrin alpha2beta1, alpha1beta1, alpha11beta1
Inputs: Integrins alpha1beta1, alpha2beta1, alpha11beta1 [plasma membrane] + Collagen type II fibril [extracellular region]
Outputs: Collagen type II fibril:Integrins alpha2beta1, alpha1beta1, alpha11beta1 [plasma membrane]
The widely-expressed collagen receptors integrin alpha2beta1 and alpha1beta1 both bind collagen types I-IV (Tulla et al. 2001). Integrin alpha1beta1 binds to collagen type IV and VI with higher affinity than to types I-III, whereas alpha2beta1 has a higher affinity for collagen types I-III than for type IV (Tulla et al. 2001).
Where:
  Integrins alpha1beta1, alpha2beta1, alpha11beta1 = any of ITGA1:ITGB1, ITGA2:ITGB1, Integrin alpha11beta1
  ITGA1:ITGB1 = complex of ITGA1, ITGB1
  Collagen type II fibril:Integrins alpha2beta1, alpha1beta1, alpha11beta1 = complex of Integrins alpha1beta1, alpha2beta1, alpha11beta1, Collagen type II fibril
Evidence (PubMed): 11572855

15. Collagen types III, IV, V, VI, VIII, IX, XVI bind integrins alpha1beta1 and alpha2beta1
Inputs: Integrin alpha1beta1, alpha2beta1, alpha10beta1 [plasma membrane] + Collagen types III, IV, V, VI, VIII, IX, XVI [extracellular region]
Outputs: Collagen types III, IV, V, VI, VIII, IX, XVI:Integrins alpha1beta 1, alpha2beta1 [plasma membrane]
The widely-expressed collagen receptors integrin alpha2beta1 and alpha1beta1 both bind collagen types I-IV (Tulla et al. 2001). Integrin alpha1beta1 binds to collagen type IV and VI with higher affinity than to types I-III, whereas alpha2beta1 has a higher affinity for collagen types I-III than for type IV (Tulla et al. 2001). Binding to collagen type I occurs at a site corresponding to residues 502-516 of the collagen alpha-1(I) chain (Knight et al. 1998, 2000, Xu et al. 2000).
Integrin alpha2beta also binds collagen types VIII (Saelman et al. 1992), IX (Käpylä et al. 2004), XI (Tuckwell et al. 1995), the noncollagenous domain 1 (NC1) of collagen types VII and X (Chen et al. 1999), and collagen type XVI, though this is bound with higher affinity by integrin alpha1beta1 (Eble et al. 2006). Both integrins interact
with collagen XVI via the A-domain of their alpha-subunits. A tryptic fragment of collagen XVI comprising collagenous domains 1–3 is bound by integrin alpha1beta1. Electron microscopy of this complex or integrin alpha1beta1 with full-length collagen XVI revealed two unique integrin alpha1beta1 binding sites (GLQGER and GIKGER) within the N-terminal half of the COL2 domain of collagen XVI (Grässel & Bauer 2013).
Integrin alpha1beta1 also binds collagen types IX (Käpylä et al. 2004), XVI (Eble et al. 2006), VIII though less strongly than alpha2 beta1 (Saelman et al. 1992), XIII (Nykvist et al. 2000) and arresten, the NC1 of alpha-1 type IV collagen (Colorado PC et al. 2000; Nyberg et al. 2008).
Integrin alpha10beta1 is able to bind collagen types I-VI, with a stronger binding affinity for types IV and VI, similar to the preferences of integrin alpha1beta1 (Tulla et al. 2001).
Integrin alpha11beta1 mediates cell adhesion to collagen types I and IV with a preference for I (Tiger et al. 2001).
Integrins alphaVbeta3 (Sudhakar et al. 2003) and alpha3beta1 (Borza et al. 2006) can bind tumstatin, the cleaved NC1 of alpha-3 type IV collagen. Integrins alphaVbeta3 and alphavbeta5 can bind camstatin, the cleaved NC1 of alpha-2 type IV collagen (Magnon et al. 2005).
Where:
  Integrin alpha1beta1, alpha2beta1, alpha10beta1 = any of ITGA2:ITGB1, ITGA1:ITGB1, Integrin alpha10beta1
  Integrin alpha10beta1 = complex of ITGB1, ITGA10
  Collagen types III, IV, V, VI, VIII, IX, XVI = any of Collagen type III fibril, Collagen IV, Collagen V, Collagen type VI network, Collagen type VIII fibril, Collagen type IX, Collagen type XVI
  Collagen IV = any of Collagen type IV alpha1.alpha1.alpha2 network, Collagen type IV alpha1.alpha2.alpha5.alpha6 network, Collagen type IV alpha3.alpha4.alpha5 network
  Collagen type XVI = complex of 3 Collagen alpha-1(XVI) chains
  Collagen alpha-1(XVI) chains = any of 3x4Hyp-3Hyp-GalHyl-COL16A1, 3x4Hyp-3Hyp-5Hyl-COL16A1, 3x4Hyp-3Hyp-GlcGalHyl-COL16A1, 3x4Hyp-3Hyp-COL16A1, 3x4Hyp-GalHyl-COL16A1, 3x4Hyp-5Hyl-COL16A1, 3x4Hyp-GlcGalHyl-COL16A1, 3x4Hyp-COL16A1, GalHyl-COL16A1, 5Hyl-COL16A1, COL16A1, GlcGalHyl-COL16A1
  3x4Hyp-3Hyp-GalHyl-COL16A1: with 3 x (2S,4R)-4-hydroxyproline, (2S,3S)-3-hydroxyproline, O5-galactosyl-L-hydroxylysine
  3x4Hyp-3Hyp-5Hyl-COL16A1: with 3 x (2S,4R)-4-hydroxyproline, (2S,3S)-3-hydroxyproline, (2S,5R)-5-hydroxylysine
  3x4Hyp-3Hyp-GlcGalHyl-COL16A1: with 3 x (2S,4R)-4-hydroxyproline, (2S,3S)-3-hydroxyproline, O5-glucosylgalactosyl-L-hydroxylysine
  3x4Hyp-3Hyp-COL16A1: with 3 x (2S,4R)-4-hydroxyproline, (2S,3S)-3-hydroxyproline
  3x4Hyp-GalHyl-COL16A1: with 3 x (2S,4R)-4-hydroxyproline, O5-galactosyl-L-hydroxylysine
  3x4Hyp-5Hyl-COL16A1: with 3 x (2S,4R)-4-hydroxyproline, (2S,5R)-5-hydroxylysine
  3x4Hyp-GlcGalHyl-COL16A1: with 3 x (2S,4R)-4-hydroxyproline, O5-glucosylgalactosyl-L-hydroxylysine
  3x4Hyp-COL16A1: with 3 x (2S,4R)-4-hydroxyproline
  GalHyl-COL16A1: with O5-galactosyl-L-hydroxylysine
  5Hyl-COL16A1: with (2S,5R)-5-hydroxylysine
  GlcGalHyl-COL16A1: with O5-glucosylgalactosyl-L-hydroxylysine
  Collagen types III, IV, V, VI, VIII, IX, XVI:Integrins alpha1beta 1, alpha2beta1 = complex of Integrin alpha1beta1, alpha2beta1, alpha10beta1, Collagen types III, IV, V, VI, VIII, IX, XVI
Evidence (PubMed): 23149016, 10811134, 10617582, 10713152, 16731529, 8118028, 9837901, 7615681, 10366422, 15899827, 15383545, 10986291, 12682293, 11572855, 18775695, 11518510, 16754661, 8344274

16. Collagen types VI, IX bind integrin alpha10beta1
Inputs: Integrin alpha10beta1 [plasma membrane] + Collagen type VI network, Collagen type IX [extracellular region]
Outputs: Collagen tupe VI network, Collagen type IX:Integrin alpha10beta1 [plasma membrane]
Integrin alpha10beta1 binds collagen types I, IV, and VI with similar affinities (Tulla et al. 2001) and also collagen IX (Kapyla et al. 2004).
Where:
  Collagen type VI network, Collagen type IX = any of Collagen type VI network, Collagen type IX
  Collagen tupe VI network, Collagen type IX:Integrin alpha10beta1 = complex of Integrin alpha10beta1, Collagen type VI network, Collagen type IX
Evidence (PubMed): 15383545, 11572855

17. AGRN binds Integrins alphaVbeta1 (Other beta1-containing integrins)
Inputs: Integrins alphaVbeta1 (other beta 1) [plasma membrane] + AGRN(30-2068) [extracellular region]
Outputs: Agrin:Integrin alphaVbeta1 (other beta1) [plasma membrane]
Agrin (AGRN) is a >400 kDa multi-domain heparan sulfate proteoglycan found in basement membranes. It is a critical organizer of postsynaptic differentiation at the skeletal neuromuscular junction; synaptogenesis is profoundly disrupted in its absence (Gautam et al. 1996). Two alternate N-termini exist. The predominant longer LN form (Burgess et al. 2000) starts with a secretion signal sequence and a laminin-binding domain (Denzer et al. 1995, Kammerer et al. 1999); the shorter SN form associates with the plasma membrane (Burgess et al. 2000, Neumann et al. 2001). Following the SN or LN regions are 8 follistatin repeats, known to bind growth factors and inhibit proteases in other proteins. The central region has two repeats homologous to domain III of laminin. The C-terminal portion, which is responsible for the molecule's known signaling functions, contains four EGF repeats and three LG (G) domains homologous to those found in laminin alpha chains, neurexins and slits (Timpl et al. 2000).
The LG domains bind alphaVbeta1 and another beta1-containing integrin (Martin & Sanes 1997, Burgess et al. 2002, Bezakova & Ruegg 2003). The N-terminus of the LN form of AGRN binds to the laminin gamma-1 subunit (Denzer et al. 1997, Kammerer et al. 1999). This may indirectly bind AGRN to integrins on the cell surface (Bezakova & Ruegg 2003).
Where:
  Integrins alphaVbeta1 (other beta 1) = any of Integrin alphaVbeta1, ITGA1:ITGB1, ITGA2:ITGB1, Integrin alpha3beta1, Integrin alpha5beta1, Integrin alpha6beta1, Integrin alpha7beta1, Integrin alpha8beta1, Integrin alpha9beta1
  Integrin alphaVbeta1 = complex of ITGB1, ITGAV(31-1048)
  Integrin alpha5beta1 = complex of ITGB1, ITGA5(42-894)
  Integrin alpha7beta1 = complex of ITGB1, ITGA7(34-1181)
  Agrin:Integrin alphaVbeta1 (other beta1) = complex of Integrins alphaVbeta1 (other beta 1), AGRN(30-2068)
Evidence (PubMed): 11161480, 9151673, 12423238, 11018052, 10581249, 8653788, 12671652, 9367446, 10963991

18. Collagen type X binds Integrin alpha2beta1
Inputs: Collagen type X network [extracellular region] + ITGA2:ITGB1 [plasma membrane]
Outputs: Collagen type X network:Integrin alpha2beta1 [plasma membrane]
The NC1 domains of collagen types VII (Chen et al. 1999) and X (Luckman et al. 2003) interact with integrin alpha2beta1. During endochondrial ossification, collagen type X is deposited in the hypertrophic zone of the growth plate. It interacts directly with chondrocytes via integrin alpha2beta1 (Luckman et al. 2003).
Where:
  Collagen type X network:Integrin alpha2beta1 = complex of Collagen type X network, ITGA2:ITGB1
Evidence (PubMed): 12617725, 10366422

19. Collagen type IV binds integrin alpha10beta1
Inputs: Integrin alpha10beta1 [plasma membrane] + Collagen IV [extracellular region]
Outputs: Collagen type IV networks:Integrin alpha10beta1 [plasma membrane]
Integrin alpha10beta1 binds collagen types I, IV and VI with similar affinities (Tulla et al. 2001).
Where:
  Collagen type IV networks:Integrin alpha10beta1 = complex of Integrin alpha10beta1, Collagen IV
Evidence (PubMed): 11572855

20. THBS1 (Thrombospondin-1) binds Integrin alpha3beta1, alpha4beta1
Inputs: THBS1 trimer [extracellular region] + Integrin alpha3beta1, alpha4beta1 [plasma membrane]
Outputs: Integrin alpha3beta1, alpha4beta1:THBS1 trimer [plasma membrane]
The alpha3beta1 integrin is localized in cell-cell junctions of endothelial cells and this integrin is involved in regulating angiogenesis by interacting with thrombospondin-1 (TSP1). Alpha4beta1 integrin binds to the N-terminal pentraxin modules of TSP1 and stimulates chemotaxis and modulates T cell behavior both positively and negatively.
Where:
  THBS1 trimer = complex of 3 THBS1
  Integrin alpha3beta1, alpha4beta1 = any of Integrin alpha3beta1, VLA-4
  Integrin alpha3beta1, alpha4beta1:THBS1 trimer = complex of THBS1 trimer, Integrin alpha3beta1, alpha4beta1
Evidence (PubMed): 11980922, 10982388

21. ICAM1-5 bind Integrin alphaLbeta2 (LFA-1)
Inputs: ITGAL:ITGB2 + ICAM 1-5
Outputs: LFA-1:ICAM 1-5
Location: plasma membrane
Integrins play a central role in mediating lymphocyte adhesion to a number of surfaces. Integrin alphaLbeta2 (LFA-1) interacts with Intercellular adhesion molecule (ICAM)1-5, which are typically expressed on other immune system cells. ICAM4 and 5 are known to be expressed on telencepahlic neurons.
VCAM-1 regulates lymphocyte adhesion to activated endothelial cells via Very Late Antigen-4 (VLA-4). To function in a circulating mode, leukocytes express LFA-1 and VLA-4 in a low ligand binding capacity. When leukocytes reach sites of imflammation, these integrins are switched to a higher binding state to guide the complex process of transmigration, tethering, rolling, arrest, adhesion and shape change. Signal cascades between LFA-1 and VLA-4 may cross-talk affecting binding affinities in a reciprocal fashion.
Where:
  ITGAL:ITGB2 = complex of ITGB2, ITGAL
  ICAM 1-5 = any of ICAM1, ICAM2, ICAM3, ICAM4, ICAM5
  LFA-1:ICAM 1-5 = complex of ITGAL:ITGB2, ICAM 1-5
Evidence (PubMed): 8995416, 11857637

22. Integrin alphaMbeta2 (MAC1) binds JAM3
Inputs: JAM3 + Integrin MAC-1
Outputs: Integrin alphaMbeta2:JAM3
Location: plasma membrane
Recruitment of monocytic cells to the vessel wall by platelets is mediated via CD11b/CD18 (Mac-1) and platelet JAM-C. In the case of dendritic cells, this interaction leads to their activation and platelet phagocytosis. This process may be of importance for progression of atherosclerotic lesions.
Where:
  Integrin MAC-1 = complex of ITGB2, ITGAM
  Integrin alphaMbeta2:JAM3 = complex of JAM3, Integrin MAC-1
Evidence (PubMed): 17379836, 17525755

23. Interaction of integrin alphaVbeta3 with Fibrillin
Inputs: FBN1(28-2871) [extracellular region] + Integrin alphaVbeta3 [plasma membrane]
Outputs: Integrin alphaVbeta3:Fibrillin-1 [plasma membrane]
Fibrillins are the main constituents of the extracellular microfibrils that form a template for tropoelastin during elastic fibrillogenesis. Fibrillins polymerize extracellularly as parallel bundles of head-to-tail monomers. The integrin receptor alphaVbeta3 is the major receptor for the fibrillin ligands and influences cell shape and migration, focal complex formation, signaling and ECM deposition.
Where:
  Integrin alphaVbeta3:Fibrillin-1 = complex of FBN1(28-2871), Integrin alphaVbeta3
Evidence (PubMed): 12807887

24. Interaction of integrin alphaVbeta3 with Tenascin
Inputs: TNC [extracellular region] + Integrin alphaVbeta3 [plasma membrane]
Outputs: Integrin alphaVbeta3:Tenascin [plasma membrane]
Tenascin, an extracellular matrix protein acts as a ligand to multiple integrin receptors including alphaVbeta3. Integrin alphaVbeta3 binds to the third fibronectin type III repeat in tenascin (Tnfn3) and induces the cell proliferation.
Where:
  Integrin alphaVbeta3:Tenascin = complex of TNC, Integrin alphaVbeta3
Evidence (PubMed): 8798654

25. Interaction of integrin alphaVbeta3 with von Willbrand Factor
Inputs: VWF multimer [extracellular region] + Integrin alphaVbeta3 [plasma membrane]
Outputs: Integrin alphaVbeta3:VWF multimer [plasma membrane]
Integrin alphaVbeta3 interacts with von Willebrand factor (vWF) on the RGD motif (1744-1746 residues) present on the mature vWF subunit.
Where:
  Integrin alphaVbeta3:VWF multimer = complex of VWF multimer, Integrin alphaVbeta3
Evidence (PubMed): 7505120

26. Osteopontin binds Integrin alphaVbeta1, alphaVbeta3, alphaVbeta5
Inputs: SPP1 [extracellular region] + Integrin alphaVBeta1,3,5 [plasma membrane]
Outputs: SPP1:Integrin alphaVBeta1,3,5 [plasma membrane]
Osteopontin (SPP1) is a highly phosphorylated sialoprotein that is a prominent component of the mineralized extracellular matrices of bones and teeth. It binds multiple integrins, including alphaVbeta3, alphaVbeta1 and alphaVbeta5 (Liaw et al. 1995) alpha9beta1 (Smith et al. 1996, Yokosaki et al. 1999), alpha4beta1 (Bayliss et al. 1998) and the receptor CD44 (Katagiri et al. 1999).
Where:
  Integrin alphaVBeta1,3,5 = any of Integrin alphaVbeta1, Integrin alphaVbeta3, Integrin alphaVbeta5
  SPP1:Integrin alphaVBeta1,3,5 = complex of SPP1, Integrin alphaVBeta1,3,5
Evidence (PubMed): 8910476, 10593924, 9892210, 21232243, 9547293, 7532190, 9614184

27. Osteopontin binds CD44
Inputs: SPP1 [extracellular region] + CD44 [plasma membrane]
Outputs: SPP1:CD44 [plasma membrane]
Osteopontin (SPP1) is a member of the small integrin-binding ligand N-linked glycoprotein (SIBLING) family of proteins (Bellahcène et al. 2008). It is a highly phosphorylated sialoprotein and prominent component of the mineralized extracellular matrices of bones and teeth. It binds multiple integrins including alphaVbeta3, alphaVbeta1 and alphaVbeta5 (Liaw et al. 1995) alpha9beta1 (Smith et al. 1996, Yokosaki et al. 1999), alpha4beta1 (Bayliss et al. 1998) and the receptor CD44 (Weber et al. 1996, Katagiri et al. 1999). The SPP1–CD44 interaction may be important for colorectal cancer progression (Rao et al. 2013).
Where:
  SPP1:CD44 = complex of SPP1, CD44
Evidence (PubMed): 8910476, 10593924, 18292776, 9892210, 21232243, 9547293, 23251004, 8560266, 7532190

28. Interaction of integrin alphaIIbbeta3 with Fibronectin
Inputs: FN1(32-2477) [extracellular region] + αIIbβ3 [plasma membrane]
Outputs: Integrin alpha2bbeta3:FN1(32-2386) [plasma membrane]
Fibronectin plays a role in cell adhesion and cell migration. It mediates platelet adhesion in the vasculature by interacting with integrin alphaIIbbeta3.
Where:
  Integrin alpha2bbeta3:FN1(32-2386) = complex of FN1(32-2477), αIIbβ3
Evidence (PubMed): 16933105

29. Collagen type I binds integrin alpha11beta1
Inputs: Integrin alpha11beta1 [plasma membrane] + Mg2+ [extracellular region] + Collagen type I fibril [extracellular region]
Outputs: Collagen type I:Mg2+:Integrin alpha 11 beta 1 [plasma membrane]
The integrin alpha11beta1 along with alpha1beta1, alpha2beta1 and alpha10beta1 are referred to as a collagen receptor subgroup of the integrin family. Integrin alpha11beta1 binds preferentially to the fibril-forming collagen types I and II, binding to type III is weaker and collagens IV and VI are poor ligands (Zhang et al. 2003).
Where:
  Collagen type I:Mg2+:Integrin alpha 11 beta 1 = complex of Integrin alpha11beta1, Mg2+, Collagen type I fibril
Evidence (PubMed): 12496264, 11518510

30. Integrin alphaLbeta2 (LFA-1) binds F11R (JAM-A)
Inputs: F11R + ITGAL:ITGB2
Outputs: Integrin alphaLbeta2:F11R
Location: plasma membrane
JAM-A plays a key role in leukocyte transmigration and inflammatory extravasation. Transmigration of human leukocytes has been shown to involve heterophilic interactions of JAM-A with its integrin receptor LFA-1.
Where:
  Integrin alphaLbeta2:F11R = complex of F11R, ITGAL:ITGB2
Evidence (PubMed): 15528364, 11812992, 17525755, 15681301

31. Collagen type I binds integrin alpha1beta1, alpha2beta1, alpha10beta1
Inputs: Integrin alpha1beta1, alpha2beta1, alpha10beta1 [plasma membrane] + Mg2+ [extracellular region] + Collagen type I fibril [extracellular region]
Outputs: Integrins alpha1beta1, alpha2beta1:Collagen type I fibril:Mg2+ [plasma membrane]
Integrin alpha1beta1 binds to collagen type IV and VI with higher affinity than to types I-III, whereas alpha2beta1 has a higher affinity for collagen types I-III than for type IV. Integrin alpha10beta1 binds collagen types I, IV, and VI with similar affinities (Tulla et al. 2001). Integrin alpha11beta1 binds preferentially to the fibril-forming collagen types I and II, binding to type III is weaker and collagens IV and VI are poor ligands (Zhang et al. 2003).
Binding to collagen type I occurs at sites corresponding to the six-residue sequence G(F/L)OGER (Knight et al. 1998, 2000, Xu et al. 2000).
Integrin alpha2beta1 is the major platelet collagen receptor (Kunicki et al. 1988). It requires Mg2+ to interact with collagen and may require initiation mediated by the activation of Integrin alphaIIbBeta3 (van de Walle 2007).
Where:
  Integrins alpha1beta1, alpha2beta1:Collagen type I fibril:Mg2+ = complex of Mg2+, Integrin alpha1beta1, alpha2beta1, alpha10beta1, Collagen type I fibril
Evidence (PubMed): 12496264, 10986291, 11572855, 16985184, 2832397, 10617582

32. Interaction of integrin alphaVbeta3 with IPSP (Bone sialoprotein 2)
Inputs: IBSP [extracellular region] + Integrin alphaVbeta3 [plasma membrane]
Outputs: Integrin alphaVbeta3:IBSP [plasma membrane]
Integrin alphaVbeta3 receptor has been implicated in various physiological and pathological responses, including bone density, angiogenesis, apoptosis, tumor growth and metastasis.
Bone sialoprotein (BSP) is a significant component of the bone extracellular matrix and plays an important role in bone resorption and osteoclast formation. BSP is considered as an important physiological ligand of alphaVbeta3 for osteoclast adhesion in bone development and mineralization.
Where:
  Integrin alphaVbeta3:IBSP = complex of IBSP, Integrin alphaVbeta3
Evidence (PubMed): 10640428

33. Interaction of integrin alphaIIbbeta3 with von Willebrand factor
Inputs: VWF multimer [extracellular region] + αIIbβ3 [plasma membrane]
Outputs: Integrin alphaIIbbeta3:VWF multimer [plasma membrane]
Integrin alphaIIbbeta3 (glycoprotein IIb-IIIa, GP IIb-IIIa) is one of the major platelet receptor that is involved in aggregation and adhesion of platelets. In resting stage alphaIIbbeta3 is inactive and does not interact with its ligands but upon activation or vascular injury it binds to the ECM protein von Willebrand factor (vWf) and stimulate the platelet aggregation.
Where:
  Integrin alphaIIbbeta3:VWF multimer = complex of VWF multimer, αIIbβ3
Evidence (PubMed): 11713259, 12585966

34. SPP1 (osteopontin) binds integrin alpha8beta1
Inputs: SPP1 [extracellular region] + Integrin alpha8beta1 [plasma membrane]
Outputs: Integrin alpha8beta1:SPP1 [plasma membrane]
Osteopontin (SPP1) is a highly phosphorylated sialoprotein that is a prominent component of the mineralized extracellular matrices of bones and teeth. It binds multiple integrins, including alphaVbeta3, alphaVbeta1 and alphaVbeta5 (Liaw et al. 1995) alpha9beta1 (Smith et al. 1996, Yokosaki et al. 1999), alpha4beta1 (Bayliss et al. 1998), alpha8beta1 (Denda et al. 1998) and the receptor CD44 (Katagiri et al. 1999).
Where:
  Integrin alpha8beta1:SPP1 = complex of SPP1, Integrin alpha8beta1
Evidence (PubMed): 8910476, 10593924, 9892210, 21232243, 9547293, 7532190, 9614184

35. Interaction of integrin alphaEbeta7 with Cadherin-1
Inputs: Integrin alphaEbeta7 + CDH1(155-882)
Outputs: Integrin alphaEbeta7:Cadherin-1
Location: plasma membrane
E-cadherin, memeber of the cadherin superfamily is a calcium-dependent cell adhesion protein expressed on the epithelial cells. The integrin alphaEbeta7 is selectively expressed on intestinal intraepithelial T lymphocytes and CD8+ T lymphocytes in inflammatory lesions near epithelial cells.
E-cadherin undergoes both homophilic and heterophilic interactions. It is the only binding partner for alphaEbeta7. This interaction plays a key role in the proliferation of intrathymic T cell populations, T lymphocyte development and damage of target epithelia.
Where:
  Integrin alphaEbeta7 = complex of ITGAE(19-1179), ITGB7
  Integrin alphaEbeta7:Cadherin-1 = complex of Integrin alphaEbeta7, CDH1(155-882)
Evidence (PubMed): 16002701, 15330449

36. Interaction of integrin alphaXbeta2 with fibrin
Inputs: ITGAX:ITGB2 [plasma membrane] + fibrin multimer [extracellular region]
Outputs: Integrin alphaXbeta2:fibrin multimer [plasma membrane]
Integrin alphaXbeta2 serves as a cell surface receptor for fibrinogen and plays an important role in leuckocyte functions including phagocytosis and migration.
Where:
  ITGAX:ITGB2 = complex of ITGB2, ITGAX
  Integrin alphaXbeta2:fibrin multimer = complex of ITGAX:ITGB2, fibrin multimer
Evidence (PubMed): 10543983, 17339034

37. Collagen type VII binds integrin alpha2beta1
Inputs: ITGA2:ITGB1 [plasma membrane] + Collagen type VII fibril [extracellular region]
Outputs: Collagen type VII fibril:Integrin alpha2beta1 [plasma membrane]
The NC1 domains of collagen types VII (Chen et al. 1999) and X (Luckman et al. 2003) interact with integrin alpha2beta1.
Where:
  Collagen type VII fibril:Integrin alpha2beta1 = complex of ITGA2:ITGB1, Collagen type VII fibril
Evidence (PubMed): 12617725, 10366422

38. Tumstatin binds integrin alphaVbeta 3, alpha3beta1
Inputs: Tumstatin [extracellular region] + Integrins alphaVbeta3, alpha3beta1 [plasma membrane]
Outputs: Tumstatin:Integrins alphaVbeta3, alpha3beta1 [plasma membrane]
Tumstatin, the non collagenous C-teminal domain of alpha-3(IV) collagen, binds to integrin alpha V beta 3 (Sudhakar et al. 2003) and alpha3beta1 (Borza et al. 2006).
Where:
  Tumstatin = any of 3x4Hyp-3Hyp-GalHyl-COL4A3(1426-1670), 3x4Hyp-3Hyp-5Hyl-COL4A3(1426-1670), 3x4Hyp-3Hyp-GlcGalHyl-COL4A3(1426-1670), 3x4Hyp-3Hyp-COL4A3(1426-1670), 3x4Hyp-GalHyl-COL4A3(1426-1670), 3x4Hyp-5Hyl-COL4A3(1426-1670), 3x4Hyp-GlcGalHyl-COL4A3(1426-1670), 3x4Hyp-COL4A3(1426-1670), GalHyl-COL4A3(1426-1670), 5Hyl-COL4A3(1426-1670), GlcGalHyl-COL4A3(1426-1670), COL4A3(1426-1670)
  3x4Hyp-3Hyp-GalHyl-COL4A3(1426-1670): with 3 x (2S,4R)-4-hydroxyproline, (2S,3S)-3-hydroxyproline, O5-galactosyl-L-hydroxylysine
  3x4Hyp-3Hyp-5Hyl-COL4A3(1426-1670): with 3 x (2S,4R)-4-hydroxyproline, (2S,3S)-3-hydroxyproline, (2S,5R)-5-hydroxylysine
  3x4Hyp-3Hyp-GlcGalHyl-COL4A3(1426-1670): with 3 x (2S,4R)-4-hydroxyproline, (2S,3S)-3-hydroxyproline, O5-glucosylgalactosyl-L-hydroxylysine
  3x4Hyp-3Hyp-COL4A3(1426-1670): with 3 x (2S,4R)-4-hydroxyproline, (2S,3S)-3-hydroxyproline
  3x4Hyp-GalHyl-COL4A3(1426-1670): with 3 x (2S,4R)-4-hydroxyproline, O5-galactosyl-L-hydroxylysine
  3x4Hyp-5Hyl-COL4A3(1426-1670): with 3 x (2S,4R)-4-hydroxyproline, (2S,5R)-5-hydroxylysine
  3x4Hyp-GlcGalHyl-COL4A3(1426-1670): with 3 x (2S,4R)-4-hydroxyproline, O5-glucosylgalactosyl-L-hydroxylysine
  3x4Hyp-COL4A3(1426-1670): with 3 x (2S,4R)-4-hydroxyproline
  GalHyl-COL4A3(1426-1670): with O5-galactosyl-L-hydroxylysine
  5Hyl-COL4A3(1426-1670): with (2S,5R)-5-hydroxylysine
  GlcGalHyl-COL4A3(1426-1670): with O5-glucosylgalactosyl-L-hydroxylysine
  Integrins alphaVbeta3, alpha3beta1 = any of Integrin alphaVbeta3, Integrin alpha3beta1
  Tumstatin:Integrins alphaVbeta3, alpha3beta1 = complex of Tumstatin, Integrins alphaVbeta3, alpha3beta1
Evidence (PubMed): 12682293, 16731529

39. Integrin alphaXbeta2 binds JAM3
Inputs: ITGAX:ITGB2 + JAM3
Outputs: Integrin alphaXbeta2:JAM3
Location: plasma membrane
Although JAM-C is better known for its interaction with MAC-1, an interaction with CD11c/CD18 (known as alpha X beta 2), has also been described.
Where:
  Integrin alphaXbeta2:JAM3 = complex of ITGAX:ITGB2, JAM3
Evidence (PubMed): 12208882, 17625065, 17525755